Equation: (1S,4R)-isodihydrocarvone + NADPH + O2 + H(+) = (3S,6R)-6-isopropenyl-3-methyloxepan-2-one + NADP(+) + H2O
Participants:
- (1S,4R)-isodihydrocarvone [(+)-isodihydrocarvone]: CHEBI:166; formula C10H16O, charge 0; SMILES C=C(C)[C@@H]1CC[C@H](C)C(=O)C1
- NADPH [NADPH(4−)]: CHEBI:57783; formula C21H26N7O17P3, charge -4; SMILES NC(=O)C1=CN([C@@H]2O[C@H](COP(=O)([O-])OP(=O)([O-])OC[C@H]3O[C@@H](n4cnc5c(N)ncnc54)[C@H](OP(=O)([O-])[O-])[C@@H]3O)[C@@H](O)[C@H]2O)C=CC1
- O2 [dioxygen]: CHEBI:15379; formula O2, charge 0; SMILES O=O
- H(+) [hydron]: CHEBI:15378; formula H, charge 1; SMILES [H+]
- (3S,6R)-6-isopropenyl-3-methyloxepan-2-one: CHEBI:64232; formula C10H16O2, charge 0; SMILES C=C(C)[C@H]1CC[C@H](C)C(=O)OC1
- NADP(+) [NADP(3−)]: CHEBI:58349; formula C21H25N7O17P3, charge -3; SMILES NC(=O)c1ccc[n+]([C@@H]2O[C@H](COP(=O)([O-])OP(=O)([O-])OC[C@H]3O[C@@H](n4cnc5c(N)ncnc54)[C@H](OP(=O)([O-])[O-])[C@@H]3O)[C@@H](O)[C@H]2O)c1
- H2O [water]: CHEBI:15377; formula H2O, charge 0; SMILES O
Reaction SMILES (left to right): C=C(C)[C@@H]1CC[C@H](C)C(=O)C1.NC(=O)C1=CN([C@@H]2O[C@H](COP(=O)([O-])OP(=O)([O-])OC[C@H]3O[C@@H](N4C=NC5=C4N=CN=C5N)[C@H](OP(=O)([O-])[O-])[C@@H]3O)[C@@H](O)[C@H]2O)C=CC1.O=O.[H+]>>C=C(C)[C@H]1CC[C@H](C)C(=O)OC1.NC(=O)C1=CC=C[N+]([C@@H]2O[C@H](COP(=O)([O-])OP(=O)([O-])OC[C@H]3O[C@@H](N4C=NC5=C4N=CN=C5N)[C@H](OP(=O)([O-])[O-])[C@@H]3O)[C@@H](O)[C@H]2O)=C1.[H]O[H]
Status: approved, chemically balanced.
Specific form of: dihydrocarvone + NADPH + O2 + H(+) = 6-isopropenyl-3-methyloxepan-2-one + NADP(+) + H2O (RHEA:32583)

Enzymes curated in Swiss-Prot (1 proteins, 1 organisms):
- Rhodococcus erythropolis (Arthrobacter picolinophilus): (P82679; physiological direction left-to-right; experimental; PMID:10769172)

Literature: PMID:10769172

Enzyme classification: EC 1.14.13.105, monocyclic monoterpene ketone monooxygenase
Cross-references: MetaCyc RXN-9435; KEGG R06388
Rhea entry RHEA:52828.
